Compound: 2,4-Dinitrotoluene
KEGG compound C11006
Also called: 2,4-DNT

## Properties
  Formula: C7H6N2O4
  Exact mass: 182.0328
  Mol weight: 182.1335

## Reactions
  2,4-Dinitrotoluene + 3 NADH + 3 H+ <=> 2-Amino-4-nitrotoluene + 3 NAD+ + 2 H2O (R09231, EC 1.7.1.-)
  2,4-Dinitrotoluene + 3 NADH + 3 H+ <=> 4-Amino-2-nitrotoluene + 3 NAD+ + 2 H2O (R09232, EC 1.7.1.-)
  2,4-Dinitrotoluene + NADH + Oxygen + H+ <=> 4-Methyl-5-nitrocatechol + NAD+ + Nitrite (R09233, EC 1.14.12.24)
  2,4-Dinitrotoluene + 3 NADPH + 3 H+ <=> 2-Amino-4-nitrotoluene + 3 NADP+ + 2 H2O (R09241, EC 1.7.1.-)
  2,4-Dinitrotoluene + 3 NADPH + 3 H+ <=> 4-Amino-2-nitrotoluene + 3 NADP+ + 2 H2O (R09242, EC 1.7.1.-)

## Pathways
  Nitrotoluene degradation (map00633)
  Microbial metabolism in diverse environments (map01120)
  Degradation of aromatic compounds (map01220)

## Cross-references
  CAS: 121-14-2
  PubChem: 13189
  ChEBI: 920
  NIKKAJI: J2.922J
